# Geranyl-PP
Organism: Homo sapiens

Receptors in cell-cell communication lists:
- MVK (Mevalonate kinase): listed by MEBOCOST; metabolite enzyme